Curated chemical-gene interactions, Comparative Toxicogenomics Database
Organism: Homo sapiens

The compound results in increased expression of protein:
- HIF1A (PMID 26974319)

The compound results in increased secretion of protein:
- IL1B (PMID 26974319)

The compound results in increased expression of mRNA:
- VEGFA (PMID 26974319)

Interactions in context:
- Folic Acid inhibits the reaction [the compound results in increased expression of HIF1A protein] (PMID 26974319)
- Folic Acid inhibits the reaction [the compound results in increased secretion of IL1B protein] (PMID 26974319)
- Folic Acid inhibits the reaction [the compound results in increased expression of VEGFA mRNA] (PMID 26974319)

Compound: dimethyloxallyl glycine (MeSH C000613347)
